RHEA:80811: 5-phospho-alpha-D-ribose 1-diphosphate + H2O = alpha-D-ribose 1,5-bisphosphate + phosphate + H(+)

Left side:
- 5-phospho-alpha-D-ribose 1-diphosphate [5-O-phosphonato-α-D-ribofuranosyl diphosphate(5−)]: CHEBI:58017; formula C5H8O14P3, charge -5; SMILES O=P([O-])([O-])OC[C@H]1O[C@H](OP(=O)([O-])OP(=O)([O-])[O-])[C@H](O)[C@@H]1O
- H2O [water]: CHEBI:15377; formula H2O, charge 0; SMILES O
Right side:
- alpha-D-ribose 1,5-bisphosphate [α-D-ribose 1,5-bisphosphate(4−)]: CHEBI:68688; formula C5H8O11P2, charge -4; SMILES O=P([O-])([O-])OC[C@H]1O[C@H](OP(=O)([O-])[O-])[C@H](O)[C@@H]1O
- phosphate [hydrogenphosphate]: CHEBI:43474; formula HO4P, charge -2; SMILES O=P([O-])([O-])O
- H(+) [hydron]: CHEBI:15378; formula H, charge 1; SMILES [H+]
Reaction SMILES (left to right): O=P([O-])([O-])OC[C@H]1O[C@H](OP(=O)([O-])OP(=O)([O-])[O-])[C@H](O)[C@@H]1O.[H]O[H]>>O=P([O-])([O-])OC[C@H]1O[C@H](OP(=O)([O-])[O-])[C@H](O)[C@@H]1O.O=P([O-])([O-])O.[H+]
Status: approved, chemically balanced.
Cross-references: MetaCyc RXN-10969

Enzymes curated in Swiss-Prot (9 proteins, 5 organisms):
- Homo sapiens (Human): NUDT10, Diphosphoinositol polyphosphate phosphohydrolase 3-alpha (Q8NFP7; physiological direction left-to-right; experimental; PMID:12370170); NUDT11, Diphosphoinositol polyphosphate phosphohydrolase 3-beta (Q96G61; physiological direction left-to-right; experimental; PMID:12370170); NUDT4, Diphosphoinositol polyphosphate phosphohydrolase 2 (Q9NZJ9; physiological direction left-to-right; experimental; PMID:12370170)
- Bos taurus (Bovine): NUDT11, Diphosphoinositol polyphosphate phosphohydrolase 3-beta (Q58CW0; physiological direction left-to-right; by similarity)
- Mus musculus (Mouse): Nudt10, Diphosphoinositol polyphosphate phosphohydrolase 3-alpha (P0C027; physiological direction left-to-right; by similarity); Nudt11, Diphosphoinositol polyphosphate phosphohydrolase 3-beta (P0C028; physiological direction left-to-right; by similarity); Nudt4, Diphosphoinositol polyphosphate phosphohydrolase 2 (Q8R2U6; physiological direction left-to-right; by similarity)
- Pongo abelii (Sumatran orangutan) (Pongo pygmaeus abelii): NUDT4, Diphosphoinositol polyphosphate phosphohydrolase 2 (Q5RAF0; physiological direction left-to-right; by similarity)
- Rattus norvegicus (Rat): Nudt4, Diphosphoinositol polyphosphate phosphohydrolase 2 (Q99MY2; physiological direction left-to-right; by similarity)

Literature: PMID:12370170
